PARP1 contributes to regulation of redox-related signaling pathways
PARP1 promoter links cell cycle progression with adaptation to oxidative environment. Julita Pietrzak, et al. Redox Biol. 2018 Sep;18:1-5. PMC5991907, Fig. 3

PARP1 contributes to regulation of redox-related signaling pathways. PARP1 regulates both positively and negatively transcription of numerous enzymes involved in the transmitting signals to and from oxidant-releasing intracellular systems or extracellular sources. Expression of MAP2K6 and ERK1 are, like PARP1, controlled by cell cycle progression and RB-based repressive complexes. In proliferating cells, PARP1 is indispensable for their transcription, because it mediates EP300 recruitment to their promoters. Although AKT and ERK2 are not directly repressed by RBs, PARP1 maintains their expression. All these kinases were shown to protect proliferating cells facing mild or physiological increases in the electrophile abundance from death. In the AKT pathway, PI3 acts as a redox sensor and after activation phosphorylates AKT, which in turn activates mTOR kinase. This enzyme stimulates cell proliferation via the SGK1-FOXO3 pathway, which represses transcription of CDK inhibitors. Moreover, mTOR phosphorylates and inactivates BAD, thus blocking the release of cytochrome c from mitochondria. AKT contributes to H2O2 accumulation by stimulating oxidative metabolism and FOXO-dependent repression of catalase. Growth factors and oxidants switch on ERK signaling via RAS, which, depending on the isoform expressed in a particular cell type, shifts up or down the intracellular level of oxidants. Ha-RAS isoform promotes O2•- accumulation by activating NADPH oxidase, while the Ki-RAS pathway upregulates transcription of SOD2. There are numerous ERK targets, which implicate this enzyme in cell proliferation: carbamoyl phosphate synthetase (CPS II, source of pyrimidine nucleotides), MSK1/2 (chromatin remodeling and induction of cell cycle-related gene transcription), RNA polymerase I (transcription of the ribosomal RNA genes), CDK inhibitors or MYC (transcription of cyclin D1). ERK protects cells from death by repressing pro-apoptotic BIM and stabilizing anti-apoptotic MCL-1 protein. PARP1-MAP2K6 functional cross-talk at the genomic level is not limited to upregulation of kinase transcription. MAP2K6 links PARP1 with transcription of anti-apoptotic genes indirectly by starting the phosphorylation cascade MAP2K6-p38-MSK1/2-CREB. The last component of this axis controls transcription of HO-1 and PGC-1α; the latter promotes mitochondrial biogenesis. Furthermore, PARP1 regulates activity of MAPKs independently of their promoters by regulating transcription of JNK, ER1/2 and the p38 inhibitor MKP1. Downregulation of MKP1 expression by PARP1 blocks dephosphorylation of tyrosine and threonine residues of MAPKs, which undergo activation upon acute cell exposure to H2O2.

Automatic matches of the figure's words to Homo sapiens gene names (unchecked): SGK1, MTOR, NGFR, IKBKB, BAD, TF, MAP2K6, CAT, MYD88, MCL1, RAC1, PIK3R1
